Organism: Escherichia coli O81 (strain ED1a)

Member: Phosphate acyltransferase, gene plsX (ECED1_1233), UniProt B7MTM0, EC 2.3.1.274
  a fatty acyl-[ACP] + phosphate = an acyl phosphate + holo-[ACP] [RHEA:42292]
  Location: Cytoplasm
  Evidence for the pathway: by sequence model
Member: Glycerol-3-phosphate acyltransferase, gene plsY (ECED1_3728), UniProt B7N0K9, EC 2.3.1.15, 2.3.1.n5
  sn-glycerol 3-phosphate + an acyl-CoA = a 1-acyl-sn-glycero-3-phosphate + CoA [RHEA:15325]
  a fatty acyl-[ACP] + sn-glycerol 3-phosphate = a 1-acyl-sn-glycero-3-phosphate + holo-[ACP] [RHEA:42300]
  Location: Cell inner membrane; Multi-pass membrane protein
  Function: Catalyzes the transfer of an acyl group from acyl-ACP to glycerol-3-phosphate (G3P) to form lysophosphatidic acid (LPA). This enzyme can also utilize acyl-CoA as fatty acyl donor, but not acyl-PO(4).
  Evidence for the pathway: by sequence model

Pathway: phospholipid metabolism (lipid metabolism) in Escherichia coli O81 (strain ED1a).
